RAI14 (Homo sapiens): relations recorded in Comparative Toxicogenomics Database
This database curates links between chemicals and genes. Its gene-to-gene pairs are inferred by rule, often only because both genes are linked to the same chemical, so the cited papers may not show a direct effect.

RAI14 has its expression controlled by EGF [PMID 24758408]; TGFB1 [PMID 30165855].
RAI14 is affected by 17beta-estradiol [PMID 14699072, 19619570, 20660070, 24758408, 30165855, 31614463]; 2,2',4,4'-Tetrabromodiphenyl ether [PMID 31675489]; 2,3,7,8-tetrachlorodibenzodioxine [PMID 19465110, 19619570, 33387578]; 2,4,6-tribromophenol [PMID 31675489]; 2,4-dibromophenyl 2,4,6-tribromophenyl ether [PMID 31675489]; 3,3',5,5'-tetrabromobisphenol A [PMID 31675489]; Arsenic [PMID 32525701]; Bisphenol B [PMID 34186270]; CGP 52608 [PMID 28238834]; FR900359 [PMID 37730182]; Gold [PMID 29705079]; Vitamin E [PMID 19244175]; aflatoxin B1 [PMID 22100608, 30157460]; all-trans-retinoic acid [PMID 23724009, 23830798]; aristolochic acid A [PMID 33212167]; arsenite(3-) [PMID 23974009]; benzo[a]pyrene [PMID 20064835, 27901495, 30157460]; beta-naphthoflavone [PMID 32858204]; bisphenol A [PMID 25047013, 31601247, 34186270]; bisphenol F [PMID 31601247, 34186270]; caffeine [PMID 35688186]; calcitriol [PMID 21592394]; chloropicrin [PMID 26352163]; cisplatin [PMID 19561079, 27392435]; cobalt dichloride [PMID 19320972].
RAI14 is affected by copper(II) sulfate [PMID 19549813]; coumarin [PMID 35688186]; cyclosporin A [PMID 22147139, 25562108]; decabromodiphenyl ether [PMID 31675489]; dexamethasone [PMID 25047013]; doxorubicin [PMID 29803840]; fulvestrant [PMID 31601247]; lead(0) [PMID 28903495]; paracetamol [PMID 17562736, 22230336, 25704631]; phenobarbital [PMID 19159669, 23091169]; progesterone [PMID 20660070]; quercetin [PMID 21632981, 35688186]; silicon dioxide [PMID 25895662]; sunitinib [PMID 31533062]; testosterone [PMID 21592394]; tris(2-butoxyethyl) phosphate [PMID 29024780]; urethane [PMID 28818685]; valproic acid [PMID 25979313]; zoledronic acid [PMID 24714768].
RAI14 is in a complex with RORA.